Drug: Oportuzumab monatox (USAN)
KEGG drug D11913

Properties:
  Formula: C3072H4731N877O952S12
  Exact mass: 69523.5397
  Mol weight: 69565.54
  Type: Peptide Antibody-drug conjugate
  Sequence: HHHHHHDIQM TQSPSSLSAS VGDRVTITCR STKSLLHSNG ITYLYWYQQK PGKAPKLLIY QMSNLASGVP SRFSSSGSGT DFTLTISSLQ PEDFATYYCA QNLEIPRTFG QGTKVELKRA TPSHNSHQVP SAGGPTANSG TSGSEVQLVQ SGPGLVQPGG SVRISCAASG YTFTNYGMNW VKQAPGKGLE WMGWINTYTG ESTYADSFKG RFTFSLDTSA SAAYLQINSL RAEDTAVYYC ARFAIKGDYW GQGTLLTVSS EFGGAPEFPK PSTPPGSSGL EGGSLAALTA HQACHLPLET FTRHRQPRGW EQLEQCGYPV QRLVALYLAA RLSWNQVDQV IRNALASPGS GGDLGEAIRE QPEQARLALT LAAAESERFV RQGTGNDEAG AASADVVSLT CPVAAGECAG PADSGDALLE RNYPTGAEFL GDGGDVSFST RGTQNWTVER LLQAHRQLEE RGYVFVGYHG TFLEAAQSIV FGGVRARSQD LDAIWRGFYI AGDPALAYGY AQDQEPDARG RIRNGALLRV YVPRSSLPGF YRTGLTLAAP EAAGEVERLI GHPLPLRLDA ITGPEEEGGR LETILGWPLA ERTVVIPSAI PTDPRNVGGD LDPSSIPDKE QAISALPDYA SQPGKPPHHH HHHKDEL (Disulfide bridge: 29-99, 166-240, 294-316, 401-408)

Efficacy:
  Antineoplastic

Classification:
  Anatomical Therapeutic Chemical (ATC) classification > L ANTINEOPLASTIC AND IMMUNOMODULATING AGENTS > L01 ANTINEOPLASTIC AGENTS > L01F MONOCLONAL ANTIBODIES AND ANTIBODY DRUG CONJUGATES > L01FX Other monoclonal antibodies and antibody drug conjugates > L01FX16 Oportuzumab monatox

Comment:
  Antibody-toxin conjugate
  ATC code: L01FX16

Cross-references:
  CAS: 945228-48-8
  PubChem: 497620326
